HNRNPF: innate immunity interactions
Curated in InnateDB. Organism: Homo sapiens.

ADRB2 interacts with HNRNPF (physical association). coimmunoprecipitation, epithelial cell, embryonic kidney cell line, PMID 23798571; affinity chromatography technology, PMID 23798571
AES interacts with HNRNPF (physical association). two hybrid, PMID 25416956
EED interacts with HNRNPF (physical association). anti bait coimmunoprecipitation, epithelial cell, prostate gland, PMID 24457600; affinity chromatography technology, PMID 24457600
MECOM interacts with HNRNPF (physical association). anti bait coimmunoprecipitation, epithelial cell, ovary adenocarcinoma cell line, PMID 23858473